Lipoprotein biosynthesis (signal peptide cleavage) in Chlamydia trachomatis serovar L2 (strain ATCC VR-902B / DSM 19102 / 434/Bu)

Class: Protein modification

Member: Lipoprotein signal peptidase, gene lspA (CTL0665), UniProt B0B7X8, EC 3.4.23.36
  Release of signal peptides from bacterial membrane prolipoproteins. Hydrolyzes -Xaa-Yaa-Zaa-|-(S,diacylglyceryl)Cys-, in which Xaa is hydrophobic (preferably Leu), and Yaa (Ala or Ser) and Zaa (Gly or Ala) have small, neutral side chains.
  Location: Cell inner membrane; Multi-pass membrane protein
  Evidence for the pathway: by sequence model
